6-dehydroguadinomine B (cpd33364) in ModelSEED biochemistry

formula C20H38N8O6, charge 0, mass 486.57; SMILES CC(C)[C@H](NC(=O)[C@H](C)NC(=O)[C@@H](N)[C@@H]([NH3+])CCC[C@@H](O)CC1CN(C(N)=O)C(N)=N1)C(=O)[O-]; InChIKey ILDADGPBBGQETJ-OWCYQLMHSA-N

MetaCyc CPD-18230

Formed in:
- Ala-Val + (2S,3S,7R)-2,3-diamino-8-(1-carbamoyl-2-iminoimidazolidin-4-yl)-7-hydroxyoctanoate <=> H2O + H+ + 6-dehydroguadinomine B (rxn41293)
Consumed in:
- O2 + 2-Oxoglutarate + 6-dehydroguadinomine B => CO2 + Succinate + guadinomine B (rxn47179, EC 1.14.11.M1)